Reaction: Phosphate + Deoxyadenosine <-> Adenine + 2-Deoxy-D-ribose 1-phosphate (SABIO-RK)

Escherichia coli: purine-nucleoside phosphorylase (EC 2.4.2.1).
  - 2-Deoxy-D-ribose 1-phosphate + Adenine => Phosphate + Deoxyadenosine; rate law Michaelis-Menten; pH 7.1, 37 °C; Km(2-Deoxy-D-ribose 1-phosphate) 0.0001 M, Vmax 0.009417 mol s^-1 g^-1, concentration(unknown compound) 5e-07 to 1.167e-06 katal l^-1, concentration(2-Deoxy-D-ribose 1-phosphate) 0 to 0.001 M, concentration(Adenine) 0.0004 M
  - 2-Deoxy-D-ribose 1-phosphate + Adenine => Deoxyadenosine + Phosphate; rate law Michaelis-Menten; pH 7.1, 37 °C; concentration(2-Deoxy-D-ribose 1-phosphate) 0.001 M, Vmax 0.01467 mol s^-1 g^-1, Km(Adenine) 4e-05 M, concentration(unknown compound) 5e-07 to 1.167e-06 katal l^-1, concentration(Adenine) 0 to 0.0004 M
Salmonella typhimurium: purine-nucleoside phosphorylase (EC 2.4.2.1).
  - Adenine + 2-Deoxy-D-ribose 1-phosphate => Phosphate + Deoxyadenosine; rate law Michaelis-Menten; pH 7.1, 37 °C; Km(2-Deoxy-D-ribose 1-phosphate) 0.0001 M, concentration(Adenine) 0.0004 M, concentration(unknown compound) 5e-07 to 1.167e-06 katal l^-1, Vmax 0.01708 mol s^-1 g^-1, concentration(2-Deoxy-D-ribose 1-phosphate) 0 to 0.001 M
  - 2-Deoxy-D-ribose 1-phosphate + Adenine => Deoxyadenosine + Phosphate; rate law Michaelis-Menten; pH 7.1, 37 °C; concentration(Adenine) 0 to 0.0004 M, concentration(2-Deoxy-D-ribose 1-phosphate) 0.001 M, Vmax 0.01325 mol s^-1 g^-1, concentration(unknown compound) 5e-07 to 1.167e-06 katal l^-1, Km(Adenine) 0.00011 M